Saccharomyces cerevisiae S288C: enzymatic reactions outside pathways, EC 5.99

Source: YeastCyc

Reactions:
- a DNA segment <=> a DNA segment in reverse orientation (EC 5.99.1; RXN0-5100)
   enzyme: recombinase, encoded by DMC1 (YER179W), RAD51 (YER095W), RAD52 (YML032C)
